phenanthridone
organism not stated, Comparative Toxicogenomics Database, MeSH C040601

Phenanthridone results in decreased activity of protein:
- PARP1 (PMID 14769338)
- TNKS (PMID 24900770)

Interactions in context:
- phenanthridone binds to and results in decreased activity of TNKS2 protein (PMID 24900770)
